Sez6l2 (MGI:MGI:2385295)
GO-CAM causal activity model. Organism: Mus musculus.

Annotated activities:
- Sez6l2 acts causally upstream of or within adult locomotory behavior [genetic interaction: PMID 16814779]
- Sez6l2 acts causally upstream of or within cerebellar Purkinje cell layer development [genetic interaction: PMID 16814779]
- Sez6l2 acts causally upstream of or within synapse maturation (occurs in cerebellum) [genetic interaction: PMID 16814779]
- Sez6l2 acts causally upstream of or within activation of protein kinase C activity (occurs in cerebellum) [genetic interaction: PMID 16814779]
Other statements:
- Sez6l2 (located in endoplasmic reticulum (part of cerebellum)) [direct assay: PMID 16814779]
- Sez6l2 (located in neuronal cell body (part of cerebellum)) [direct assay: PMID 16814779]